PTPRZ1 (Homo sapiens): relations recorded in Comparative Toxicogenomics Database
Pathway Commons computed the links between genes from records about chemicals. Many just mean that two genes share a chemical or a treatment in the cited papers.

PTPRZ1 has its expression controlled by FGF2 [PMID 37664457]; NOG [PMID 27188386]; PPARA [PMID 19710929].
PTPRZ1 is affected by 2,2',5,5'-tetrachlorobiphenyl [PMID 36804509]; 3,4-dichloroaniline [PMID 24172598]; 4,4'-sulfonyldiphenol [PMID 31601247]; 8-Br-cAMP [PMID 22079614]; CGP 52608 [PMID 28238834]; Delta(9)-tetrahydrocannabinol [PMID 29691375]; Lactic Acid [PMID 30851411]; Tungsten carbide [PMID 20105288]; acrylamide [PMID 32763439]; aflatoxin B1 [PMID 27153756, 30157460]; all-trans-retinoic acid [PMID 21934132]; arsenite(3-) [PMID 23974009]; benzo[a]pyrene [PMID 27901495]; bis(2-ethylhexyl) phthalate [PMID 31163220]; bisphenol A [PMID 31601247]; calcitriol [PMID 16002434, 26485663]; carbamazepine [PMID 22634333, 25979313]; cobalt atom [PMID 20105288]; cobalt dichloride [PMID 20105288]; cytarabine [PMID 21198554]; dimethylarsinous acid [PMID 23876855]; diuron [PMID 24172598]; dorsomorphin [PMID 27188386]; glycosylphosphatidylinositol [PMID 17030583]; lead(0) [PMID 28903495].
PTPRZ1 is affected by methylmercury chloride [PMID 23179753]; phenylmercury acetate [PMID 26272509, 27188386]; pirinixic acid [PMID 19710929]; sodium arsenite [PMID 28589171, 34032870]; sodium dodecyl sulfate [PMID 31734321]; triclosan [PMID 30510588]; valproic acid [PMID 23179753, 24383497, 26272509, 27188386, 28001369].
PTPRZ1 is in a complex with RORA.